BMP15
Organism: Homo sapiens

Complexes listed under this subunit:
1. BMP9_BMP15: BMP15, GDF2 [CellPhoneDB]